A human gene variant entry

[Variations]
mutations; OmimVar: 604063

[Networks]
Integrin signaling (nt06548)

[Diseases]
Renal hypodysplasia and aplasia (H00822)

This variant is ITGA8 mutation.
KEGG variant 8516v1, Homo sapiens
Type: Loss of function
Gene: ITGA8  integrin subunit alpha 8

[References]
Humbert C et al. Integrin alpha 8 recessive mutations are responsible for bilateral renal agenesis in humans. Am J Hum Genet 94:288-94 (2014) PMID:24439109
